An enzyme

## Reaction
beta-colubrine + [reduced NADPH---hemoprotein reductase] + O2 = 11-demethylbrucine + [oxidized NADPH---hemoprotein reductase] + H2O

## Reactions in KEGG
beta-Colubrine + [Reduced NADPH---hemoprotein reductase] + Oxygen <=> 11-Demethylbrucine + [Oxidized NADPH---hemoprotein reductase] + H2O (R13340)

## Substrates
beta-colubrine; [reduced NADPH---hemoprotein reductase]; O2

## Products
11-demethylbrucine; [oxidized NADPH---hemoprotein reductase]; H2O

## Pathways
Indole alkaloid biosynthesis (map00901)
Metabolic pathways (map01100)
Biosynthesis of secondary metabolites (map01110)

This enzyme is beta-colubrine 11-hydroxylase.
EC 1.14.14.190
Class: Oxidoreductases > Acting on paired donors, with incorporation or reduction of molecular oxygen > With reduced flavin or flavoprotein as one donor, and incorporation of one atom of oxygen into the other donor
Systematic name: beta-colubrine,[NADPH---hemoprotein reductase]:oxygen oxidoreductase (11-hydroxylating)
Also called: CYP71AH44

## Comment
A cytochrome P-450 (heme-thiolate) protein. The enzyme, isolated from the tree Strychnos nux-vomica, participates in the biosynthesis of brucine.

## Orthologs
beta-colubrine 11-hydroxylase (K27788)

## History
EC 1.14.14.190 created 2024

## References
Hong B et al. Biosynthesis of strychnine. Nature 607:617-622 (2022) PMID:35794473
